FAM221A (Homo sapiens): relations recorded in Comparative Toxicogenomics Database
Gene-to-gene relations here were derived automatically, often by joining two papers through a shared chemical. They need not mean that one gene acts on the other.

FAM221A has its expression controlled by NOG [PMID 27188386]; TGFB1 [PMID 30165855].
FAM221A is affected by 17beta-estradiol [PMID 30165855]; N(alpha)-methyl-L-tryptophan [PMID 31054353]; Resveratrol [PMID 23557933]; aristolochic acid A [PMID 33212167]; arsenite(3-) [PMID 23974009]; atrazine [PMID 22378314]; benzo[a]pyrene [PMID 27901495]; butanal [PMID 26079696]; carbamazepine [PMID 25979313]; dorsomorphin [PMID 27188386]; fonofos [PMID 22847954]; nickel sulfate [PMID 22714537]; niclosamide [PMID 36318118]; parathion [PMID 22847954]; sunitinib [PMID 31533062]; terbufos [PMID 22847954]; trichostatin A [PMID 24935251, 26272509, 27188386]; triclosan [PMID 30510588]; valproic acid [PMID 23179753, 26272509, 27188386].